Bcl11b (MGI:MGI:1929913)
GO-CAM causal activity model. Organism: Mus musculus.

Annotated activities:
- Bcl11b has DNA-binding transcription activator activity, RNA polymerase II-specific; input Sp6; occurs in SO:0001668 [direct assay: PMID 19251658]
- Bcl11b has DNA-binding transcription activator activity, RNA polymerase II-specific; input Bcl11b; occurs in SO:0001668 [direct assay: PMID 18595722]
- Bcl11b has DNA-binding transcription activator activity, RNA polymerase II-specific; input Tac1; occurs in SO:0001668 [direct assay: PMID 18595722]
- Bcl11b has DNA-binding transcription activator activity, RNA polymerase II-specific; input Adcy5; occurs in SO:0001668 [direct assay: PMID 18595722]
- Bcl11b has DNA-binding transcription activator activity, RNA polymerase II-specific; input Msx2; occurs in SO:0001668 [direct assay: PMID 19251658]
- Bcl11b has DNA-binding transcription activator activity, RNA polymerase II-specific; input Ngef; occurs in SO:0001668 [direct assay: PMID 18595722]
- Bcl11b has RNA polymerase II cis-regulatory region sequence-specific DNA binding; input Il2; occurs in T cell [direct assay: PMID 16809611]
- Bcl11b acts causally upstream of or within positive regulation of transcription by RNA polymerase II (input Msx2) [mutant phenotype: PMID 19251658]
- Bcl11b acts causally upstream of or within olfactory bulb axon guidance [mutant phenotype: PMID 21752992]
- Bcl11b acts causally upstream of or within regulation of keratinocyte proliferation [mutant phenotype: PMID 19092943]
- Bcl11b acts causally upstream of or within epithelial cell morphogenesis (occurs in lower jaw incisor epithelium; results in morphogenesis of ameloblast) [mutant phenotype: PMID 19251658]
- Bcl11b acts causally upstream of or within skin development (results in development of integumental system) [mutant phenotype: PMID 19092943]
- Bcl11b acts causally upstream of or within T cell differentiation in thymus (results in acquisition of features of thymocyte) [mutant phenotype: PMID 16670294]
- Bcl11b acts causally upstream of or within negative regulation of cell population proliferation [direct assay: PMID 12565905]
- Bcl11b acts causally upstream of or within positive regulation of transcription by RNA polymerase II (input Adcy5) [direct assay: PMID 18595722]
- Bcl11b acts causally upstream of or within positive regulation of transcription by RNA polymerase II (input Sp6) [mutant phenotype: PMID 19251658]
- Bcl11b acts causally upstream of or within positive regulation of transcription by RNA polymerase II (input Il2) [genetic interaction: PMID 16809611]
- Bcl11b acts causally upstream of or within axonogenesis (occurs in motor neuron; occurs in diencephalon internal capsule) [mutant phenotype: PMID 15664173]
- Bcl11b acts causally upstream of or within striatal medium spiny neuron differentiation (occurs in corpus striatum; results in acquisition of features of CNS neuron (sensu Vertebrata)) [mutant phenotype: PMID 18199763]
- Bcl11b acts causally upstream of or within epithelial cell morphogenesis (occurs in upper jaw molar epithelium; results in morphogenesis of ameloblast) [mutant phenotype: PMID 19251658]
- Bcl11b acts causally upstream of or within regulation of neuron differentiation [mutant phenotype: PMID 21752992]
- Bcl11b acts causally upstream of or within alpha-beta T cell differentiation (results in acquisition of features of alpha-beta T cell) [mutant phenotype: PMID 12717433]
- Bcl11b acts causally upstream of or within positive T cell selection [mutant phenotype: PMID 17998389]
- Bcl11b acts causally upstream of or within post-embryonic camera-type eye development (results in development of eye) [mutant phenotype: PMID 12717433]
- Bcl11b acts causally upstream of or within post-embryonic development [mutant phenotype: PMID 12717433]
- Bcl11b acts causally upstream of or within axonogenesis (occurs in motor neuron; occurs in spinal cord) [mutant phenotype: PMID 15664173]
- Bcl11b acts causally upstream of or within axonogenesis (occurs in motor neuron; occurs in cerebral cortex) [mutant phenotype: PMID 15664173]
- Bcl11b acts causally upstream of or within epithelial cell morphogenesis (occurs in lower jaw molar epithelium; results in morphogenesis of ameloblast) [mutant phenotype: PMID 19251658]
- Bcl11b acts causally upstream of or within positive regulation of transcription by RNA polymerase II (input Ngef) [direct assay: PMID 18595722]
- Bcl11b acts causally upstream of or within negative regulation of apoptotic process [mutant phenotype: PMID 12717433, PMID 16670294]
- Bcl11b acts causally upstream of or within keratinocyte development (occurs in integumental system; results in development of keratinocyte) [mutant phenotype: PMID 19092943]
- Bcl11b acts causally upstream of or within odontogenesis of dentin-containing tooth [mutant phenotype: PMID 19251658]
- Bcl11b acts causally upstream of or within regulation of gene expression [mutant phenotype: PMID 21752992]
- Bcl11b acts causally upstream of or within regulation of lipid metabolic process [mutant phenotype: PMID 19092943]
- Bcl11b acts causally upstream of or within central nervous system neuron differentiation (results in acquisition of features of neuron) [genetic interaction: PMID 18215621]
- Bcl11b acts causally upstream of or within thymus development (results in development of thymus) [mutant phenotype: PMID 12717433]
- Bcl11b acts causally upstream of or within T cell receptor V(D)J recombination (occurs in T cell; occurs in thymus) [mutant phenotype: PMID 12717433]
- Bcl11b acts causally upstream of or within positive regulation of transcription by RNA polymerase II (input Tcrb) [mutant phenotype: PMID 12717433]
- Bcl11b acts causally upstream of or within positive regulation of transcription by RNA polymerase II [sequence orthology: GO_REF:0000008]
- Bcl11b acts causally upstream of or within positive regulation of transcription by RNA polymerase II (input Tac1) [direct assay: PMID 18595722]
- Bcl11b acts causally upstream of or within positive regulation of transcription by RNA polymerase II (input Bcl11b) [direct assay: PMID 18595722]
- Bcl11b acts causally upstream of or within commitment of neuronal cell to specific neuron type in forebrain [genetic interaction: PMID 23144223]
- Bcl11b acts causally upstream of or within epithelial cell morphogenesis (occurs in upper jaw incisor epithelium; results in morphogenesis of ameloblast) [mutant phenotype: PMID 19251658]
- Bcl11b has protein binding; input Htt [physical interaction: PMID 18595722]
- Bcl11b has protein binding; input Ep300 [physical interaction: PMID 16809611]
- Bcl11b has sequence-specific DNA binding; input Il2 [direct assay: PMID 16809611]
Other statements:
- Bcl11b (located in intracellular anatomical structure (part of neocortex layer)) [direct assay: PMID 18255031]
- Bcl11b (located in neuron projection) [direct assay: PMID 25100583]
- Bcl11b (located in nucleus) [direct assay: PMID 21752992]